Regulator: KDM1B (lysine demethylase 1B)
Species: Homo sapiens
Database: CollecTRI2
Regulator class: candidate transcription cofactor
Content: signed links from curated resources and from text mining of abstracts (ExTRI2); counts in brackets are statements of an increase or a decrease

Activated targets (6):
- AGR2 (anterior gradient 2, protein disulphide isomerase family member): ExTRI2 (2 up, 0 down); PMID 33854217
- DCLRE1B (DNA cross-link repair 1B): ExTRI2; PMID 31108893
- DNMT3B (DNA methyltransferase 3 beta): ExTRI2; PMID 29845195, 29137219
- ICAM1 (intercellular adhesion molecule 1): ExTRI2; PMID 27565733
- NANOG (Nanog homeobox): ExTRI2; PMID 29137219
- SOX2 (SRY-box transcription factor 2): ExTRI2; PMID 29137219

Repressed targets (8):
- CDH1 (cadherin 1): ExTRI2; PMID 24924415
- TP53 (tumor protein p53): ExTRI2 (0 up, 4 down); PMID 32726297, 30846414
- CASP3 (caspase 3): ExTRI2; PMID 30846414
- SMAD2 (SMAD family member 2): ExTRI2; PMID 30846414
- COL11A2 (collagen type XI alpha 2 chain): ExTRI2; PMID 30846414
- CASP7 (caspase 7): ExTRI2; PMID 30846414
- EIF2S1 (eukaryotic translation initiation factor 2 subunit alpha): ExTRI2; PMID 30846414
- TFPI2 (tissue factor pathway inhibitor 2): ExTRI2 (0 up, 2 down); PMID 29845195, 25036127

Targets with no sign in the literature, given a positive sign by the database's default rules (6):
- KDM1A (lysine demethylase 1A): ExTRI2; PMID 29137219
- NLRP3 (NLR family pyrin domain containing 3): ExTRI2; PMID 32754863
- OGT (O-linked N-acetylglucosamine (GlcNAc) transferase): ExTRI2; PMID 28408473
- BACH1 (BTB domain and CNC homolog 1): ExTRI2; PMID 36973430
- PAX6 (paired box 6): ExTRI2; PMID 36542318
- CD274 (CD274 molecule): ExTRI2; PMID 37235656
